S-adenosyl-L-methionine biosynthesis in Flavobacterium psychrophilum (strain ATCC 49511 / DSM 21280 / CIP 103535 / JIP02/86)

Class: Amino-acid biosynthesis

Sub-pathway: S-adenosyl-L-methionine from L-methionine
Step 1 of 1: S-adenosylmethionine synthase, gene metK (FP0268), UniProt A6GWA9, EC 2.5.1.6
  L-methionine + ATP + H2O = S-adenosyl-L-methionine + phosphate + diphosphate [RHEA:21080]
  Cofactors: Mg(2+), K(+)
  Location: Cytoplasm
  Function: Catalyzes the formation of S-adenosylmethionine (AdoMet) from methionine and ATP. The overall synthetic reaction is composed of two sequential steps, AdoMet formation and the subsequent tripolyphosphate hydrolysis which occurs prior to release of AdoMet from the enzyme.
  Evidence for the pathway: by sequence model
